MNXR194404: reaction in the MetaNetX namespace

Reaction: oxidized [electron-transfer flavoprotein] (MNXM1090203) + (2R)-2-methylbutanoyl-CoA (MNXM1364162) = reduced [electron-transfer flavoprotein] (MNXM1090204) + ethylacryloyl-CoA (MNXM1119484)
Not balanced or not checked.

The same reaction in each source database:
- Rhea 65296: (2R)-2-methylbutanoyl-CoA + oxidized [electron-transfer flavoprotein] + H(+) = ethylacryloyl-CoA + reduced [electron-transfer flavoprotein]
